JIP (JNK Interacting Proteins)
Signalling relations curated in SPIKE. Organism: Homo sapiens.
JIP1, JIP2

Family with members: MAPK8IP1, MAPK8IP2
Downstream: JIP regulates (effect not stated) JNK by physical interaction [Harper SJ 2001, PMID 11369511]